Candidate Homo sapiens genes, from OCR of the figure and alias matching: POFUT1, PAX7, MB

Caption: Proposed model of Pofut1 involvement in commitment of myogenically differentiated cells through activation of the Notch signaling pathway. (A) In wild-type C2C12 cells, myoblasts express Pofut1 at a basal level to correctly O-fucosylate the Notch extracellular domain. During differentiation, Pofut1 is differentially expressed with a high level in RC, leading to high activation of the signaling pathway responsible for proliferation and progenitor self-renewal. In parallel, a lower level of Pofut1 could affect NICD cleavage, resulting in cell fusion at the origin of MT. The cleaved NICD quantity impacts the Pax7/MyoD expression balance, resulting in a cell fate decision between RC and MT. (B) In the Pofut1 knockdown context, the lower Pofut1 basal level in myoblasts would alter the correct O-fucosylation of Notch receptor and prevent the correct cleavage of NICD. The limited signaling pathway activation prematurely disrupts the Pax7/MyoD expression balance, resulting in depletion of progenitors and earlier myoblast fusion, causing later myotube defects.
Paper: Protein O-Fucosyltransferase 1 Expression Impacts Myogenic C2C12 Cell Commitment via the Notch Signaling Pathway. Audrey Der Vartanian, et al. Mol Cell Biol. 2015 Jan;35(2):391-405. PMC4272425, F9
Pathway figure: Proposed model of Pofut1 involvement in commitment of myogenically differentiated cells through activation of the Notch signaling pathway
